Histidine Metabolism in Escherichia coli str. K-12 substr. MG1655
Subsystem of iML1515, a genome-scale metabolic model of Escherichia coli str. K-12 substr. MG1655. It holds 10 reactions and 9 genes.

1. Phosphoribosylpyrophosphate synthetase, EC 2.7.6.1
   ATP + Alpha-D-Ribose 5-phosphate ⇌ AMP + H+ + 5-Phospho-alpha-D-ribose 1-diphosphate  (cytosol)
   Genes: prs

2. ATP phosphoribosyltransferase, EC 2.4.2.17
   ATP + 5-Phospho-alpha-D-ribose 1-diphosphate → Diphosphate + 1-(5-Phosphoribosyl)-ATP  (cytosol)
   Genes: hisG

3. Phosphoribosyl-ATP pyrophosphatase, EC 3.6.1.31
   H2O + 1-(5-Phosphoribosyl)-ATP → H+ + Diphosphate + 1-(5-Phosphoribosyl)-AMP  (cytosol)
   Genes: hisI

4. Phosphoribosyl-AMP cyclohydrolase, EC 3.5.4.19
   H2O + 1-(5-Phosphoribosyl)-AMP → 1-(5-Phosphoribosyl)-5-[(5-phosphoribosylamino)methylideneamino]imidazole-4-carboxamide  (cytosol)
   Genes: hisI

5. 1-(5-phosphoribosyl)-5-[(5-phosphoribosylamino)methylideneamino)imidazole-4-carboxamide isomerase, EC 5.3.1.16
   1-(5-Phosphoribosyl)-5-[(5-phosphoribosylamino)methylideneamino]imidazole-4-carboxamide ⇌ 5-[(5-phospho-1-deoxyribulos-1-ylamino)methylideneamino]-1-(5-phosphoribosyl)imidazole-4-carboxamide  (cytosol)
   Genes: hisA

6. Imidazole-glycerol-3-phosphate synthase, EC 4.1.3.-, 2.4.2.-
   L-Glutamine + 5-[(5-phospho-1-deoxyribulos-1-ylamino)methylideneamino]-1-(5-phosphoribosyl)imidazole-4-carboxamide → 5-Amino-1-(5-Phospho-D-ribosyl)imidazole-4-carboxamide + D-erythro-1-(Imidazol-4-yl)glycerol 3-phosphate + L-Glutamate + H+  (cytosol)
   Genes: hisH and hisF

7. Imidazoleglycerol-phosphate dehydratase, EC 4.2.1.19
   D-erythro-1-(Imidazol-4-yl)glycerol 3-phosphate → H2O + 3-(Imidazol-4-yl)-2-oxopropyl phosphate  (cytosol)
   Genes: hisB

8. Histidinol-phosphate transaminase, EC 2.6.1.9
   L-Glutamate + 3-(Imidazol-4-yl)-2-oxopropyl phosphate → 2-Oxoglutarate + L-Histidinol phosphate  (cytosol)
   Genes: hisC

9. Histidinol-phosphatase, EC 3.1.3.15
   H2O + L-Histidinol phosphate → L-Histidinol + Phosphate  (cytosol)
   Genes: hisB

10. Histidinol dehydrogenase, EC 1.1.1.23
   H2O + L-Histidinol + 2 Nicotinamide adenine dinucleotide → 3 H+ + L-Histidine + 2 Nicotinamide adenine dinucleotide - reduced  (cytosol)
   Genes: hisD

Genes: hisG, hisD, hisB, prs, hisI, hisA, hisC, hisH, hisF